even iso-branched-chain fatty acid biosynthesis

Organisms with evidence: Pseudomonas aeruginosa, Escherichia coli str. K-12 substr. MG1655, Methanococcus aeolicus, Saccharomyces cerevisiae, Bacillus subtilis, Homo sapiens
Source: MetaCyc
The source copy stores no step order; order and directions below are inferred from shared metabolites.

Identifier: PWY-8175
Pathway class: Branched Fatty Acid Biosynthesis
Expected taxonomic range: Bacteria
Key reactions: 4-methyl-3-oxopentanoyl-[acp] synthase; 2-oxoisovalerate dehydrogenase

Reaction steps:
1. L-valine + 2-oxoglutarate <=> L-glutamate + 3-methyl-2-oxobutanoate (EC 2.6.1.42; BRANCHED-CHAINAMINOTRANSFERVAL-RXN)
   enzyme: L-valine:2-oxoglutarate aminotransferase [Pseudomonas aeruginosa], encoded by ilvE (PA5013); cofactors: pyridoxal 5'-phosphate
   enzyme: branched chain amino acid transaminase, gene not recorded; inhibited by 3-methyl-2-oxobutanoate, (S)-3-methyl-2-oxopentanoate, 4-methyl-2-oxopentanoate
   enzyme: valine transaminase [Escherichia coli], encoded by ilvE (b3770); cofactors: pyridoxal 5'-phosphate; located in cytosol
   enzyme: L-valine:2-oxoglutarate aminotransferase [Methanococcus aeolicus], encoded by ilvE (A6UWA0)
   enzyme: L-valine:2-oxoglutarate aminotransferase [Saccharomyces cerevisiae], encoded by BAT1 (YHR208W)
2. 3-methyl-2-oxobutanoate + coenzyme A + NAD+ => isobutanoyl-CoA + CO2 + NADH (EC 1.2.1.25; 1.2.1.25-RXN)
   enzyme: 2-oxoisovalerate dehydrogenase [Bacillus subtilis], encoded by bfmBAB (BSU24040) + bfmBAA (BSU24050) + bfmBB (BSU24030) + pdhD (BSU14610)
   enzyme: 3-methyl-2-oxobutanoate dehydrogenase [Homo sapiens], encoded by BCKDHB (P21953) + BCKDHA (P12694) + DBT (P11182) + DLD (P09622)
3. isobutanoyl-CoA + a malonyl-[acp] + H+ => a 4-methyl-3-oxopentanoyl-[acp] + coenzyme A + CO2 (EC 2.3.1.300; RXN-21611)
   enzyme: 4-methyl-3-oxopentanoyl-[acp] synthase, gene not recorded
4. a 4-methyl-3-oxopentanoyl-[acp] + NADPH + H+ => a (3R)-3-hydroxy-4-methylpentanoyl-[acp] + NADP+ (EC 1.1.1.100; RXN-21676)
   enzyme: 3-oxoacyl-[acyl-carrier-protein] reductase, gene not recorded
5. a (3R)-3-hydroxy-4-methylpentanoyl-[acp] => a (2E)-4-methylpent-2-enoyl-[acp] + H2O (EC 4.2.1.59; RXN-21677)
   enzyme: beta-hydroxyacyl-[acyl carrier protein] dehydratase, gene not recorded
6. a (2E)-4-methylpent-2-enoyl-[acp] + NADH + H+ => a 5-methylhexanoyl-[acp] + NAD+ (EC 1.3.1.9; RXN-21678)
   enzyme: enoyl-acyl carrier protein reductase (enoyl-[acyl carrier protein] reductase I), gene not recorded
7. a (2E)-4-methylpent-2-enoyl-[acp] + NADPH + H+ => a 5-methylhexanoyl-[acp] + NADP+ (EC 1.3.1.104, 1.3.1.10, 1.3.1.39; RXN-21679)
   enzyme: enoyl-acyl carrier protein reductase III (enoyl-[acyl carrier protein] reductase III), gene not recorded
   follows step 5
8. a 5-methylhexanoyl-[acp] + a malonyl-[acp] + H+ => a 6-methyl-3-oxoheptanoyl-[acp] + CO2 + a soluble [acyl-carrier protein] (EC 2.3.1.179; RXN-21680)
   enzyme: beta-ketoacyl-acyl carrier protein synthase II (involved in pimelate synthesis), gene not recorded
   follows step 6
9. a 6-methyl-3-oxoheptanoyl-[acp] + NADPH + H+ => a (3R)-3-hydroxy-6-methylheptanoyl-[acp] + NADP+ (EC 1.1.1.100; RXN-21681)
   enzyme: 3-oxoacyl-[acyl-carrier-protein] reductase, gene not recorded
10. a (3R)-3-hydroxy-6-methylheptanoyl-[acp] => a (2E)-6-methylhept-2-enoyl-[acp] + H2O (EC 4.2.1.59; RXN-21682)
   enzyme: beta-hydroxyacyl-[acyl carrier protein] dehydratase, gene not recorded
11. a (2E)-6-methylhept-2-enoyl-[acp] + NADH + H+ => a 6-methylheptanoyl-[acp] + NAD+ (EC 1.3.1.9; RXN-21683)
   enzyme: enoyl-acyl carrier protein reductase (enoyl-[acyl carrier protein] reductase I), gene not recorded
12. a (2E)-6-methylhept-2-enoyl-[acp] + NADPH + H+ => a 6-methylheptanoyl-[acp] + NADP+ (EC 1.3.1.104, 1.3.1.10; RXN-21684)
   enzyme: enoyl-acyl carrier protein reductase III (enoyl-[acyl carrier protein] reductase III), gene not recorded
   follows step 10
13. a 6-methylheptanoyl-[acp] + a malonyl-[acp] + H+ => an 8-methyl-3-oxononanoyl-[acp] + CO2 + a soluble [acyl-carrier protein] (EC 2.3.1.179; RXN-21685)
   enzyme: beta-ketoacyl-acyl carrier protein synthase II (involved in pimelate synthesis), gene not recorded
   follows step 11
14. an 8-methyl-3-oxononanoyl-[acp] + NADPH + H+ => a (3R)-3-hydroxy-8-methylnonanoyl-[acp] + NADP+ (EC 1.1.1.100; RXN-21686)
   enzyme: 3-oxoacyl-[acyl-carrier-protein] reductase, gene not recorded
15. a (3R)-3-hydroxy-8-methylnonanoyl-[acp] => a (2E)-8-methylnon-2-enoyl-[acp] + H2O (EC 4.2.1.59; RXN-21687)
   enzyme: beta-hydroxyacyl-[acyl carrier protein] dehydratase, gene not recorded
16. a (2E)-8-methylnon-2-enoyl-[acp] + NADH + H+ => an 8-methylnonanoyl-[acyl-carrier protein] + NAD+ (EC 1.3.1.9; RXN-21688)
   enzyme: enoyl-acyl carrier protein reductase (enoyl-[acyl carrier protein] reductase I), gene not recorded
17. a (2E)-8-methylnon-2-enoyl-[acp] + NADPH + H+ => an 8-methylnonanoyl-[acyl-carrier protein] + NADP+ (EC 1.3.1.104, 1.3.1.10; RXN-21689)
   enzyme: enoyl-acyl carrier protein reductase III (enoyl-[acyl carrier protein] reductase III), gene not recorded
   follows step 15
18. an 8-methylnonanoyl-[acyl-carrier protein] + a malonyl-[acp] + H+ => a 1o-methyl-3-oxoundecanoyl-[acp] + CO2 + a soluble [acyl-carrier protein] (EC 2.3.1.179; RXN-21690)
   enzyme: beta-ketoacyl-acyl carrier protein synthase II (involved in pimelate synthesis), gene not recorded
   follows step 16
19. a 1o-methyl-3-oxoundecanoyl-[acp] + NADPH + H+ => a (3R)-3-hydroxy-10-methylundecanoyl-[acp] + NADP+ (EC 1.1.1.100; RXN-21691)
   enzyme: 3-oxoacyl-[acyl-carrier-protein] reductase, gene not recorded
20. a (3R)-3-hydroxy-10-methylundecanoyl-[acp] => a (2E)-10-methylundec-2-enoyl-[acp] + H2O (EC 4.2.1.59; RXN-21692)
   enzyme: beta-hydroxyacyl-[acyl carrier protein] dehydratase, gene not recorded
21. a (2E)-10-methylundec-2-enoyl-[acp] + NADH + H+ => an 10-methylundecanoyl-[acp] + NAD+ (EC 1.3.1.9; RXN-21693)
   enzyme: enoyl-acyl carrier protein reductase (enoyl-[acyl carrier protein] reductase I), gene not recorded
22. a (2E)-10-methylundec-2-enoyl-[acp] + NADPH + H+ => an 10-methylundecanoyl-[acp] + NADP+ (EC 1.3.1.104, 1.3.1.10; RXN-21694)
   enzyme: enoyl-acyl carrier protein reductase III (enoyl-[acyl carrier protein] reductase III), gene not recorded
   follows step 20
23. an 10-methylundecanoyl-[acp] + a malonyl-[acp] + H+ => a 12-methyl-3-oxotridecanoyl-[acp] + CO2 + a soluble [acyl-carrier protein] (EC 2.3.1.179; RXN-21695)
   enzyme: beta-ketoacyl-acyl carrier protein synthase II (involved in pimelate synthesis), gene not recorded
   follows step 21
24. a 12-methyl-3-oxotridecanoyl-[acp] + NADPH + H+ => a (3R)-3-hydroxy-12-methyltridecanoyl-[acp] + NADP+ (EC 1.1.1.100; RXN-21696)
   enzyme: 3-oxoacyl-[acyl-carrier-protein] reductase, gene not recorded
25. a (3R)-3-hydroxy-12-methyltridecanoyl-[acp] => a (2E)-12-methyltridec-2-enoyl-[acp] + H2O (EC 4.2.1.59; RXN-21698)
   enzyme: beta-hydroxyacyl-[acyl carrier protein] dehydratase, gene not recorded
26. a (2E)-12-methyltridec-2-enoyl-[acp] + NADH + H+ => a 12-methyltridecanoyl-[acp] + NAD+ (EC 1.3.1.9; RXN-21699)
   enzyme: enoyl-acyl carrier protein reductase (enoyl-[acyl carrier protein] reductase I), gene not recorded
27. a (2E)-12-methyltridec-2-enoyl-[acp] + NADPH + H+ => a 12-methyltridecanoyl-[acp] + NADP+ (EC 1.3.1.104, 1.3.1.10; RXN-21700)
   enzyme: enoyl-acyl carrier protein reductase III (enoyl-[acyl carrier protein] reductase III), gene not recorded
   follows step 25
28. a 12-methyltridecanoyl-[acp] + a malonyl-[acp] + H+ => a 14-methyl-3-oxopentadecanoyl-[acp] + CO2 + a soluble [acyl-carrier protein] (EC 2.3.1.179; RXN-21701)
   enzyme: beta-ketoacyl-acyl carrier protein synthase II (involved in pimelate synthesis), gene not recorded
   follows step 26
29. a 14-methyl-3-oxopentadecanoyl-[acp] + NADPH + H+ => a (3R)-3-hydroxy-14-methylpentadecanoyl-[acp] + NADP+ (EC 1.1.1.100; RXN-21702)
   enzyme: 3-oxoacyl-[acyl-carrier-protein] reductase, gene not recorded
30. a (3R)-3-hydroxy-14-methylpentadecanoyl-[acp] => a (2E)-14-methylpentadec-2-enoyl-[acp] + H2O (EC 4.2.1.59; RXN-21703)
   enzyme: beta-hydroxyacyl-[acyl carrier protein] dehydratase, gene not recorded
31. a (2E)-14-methylpentadec-2-enoyl-[acp] + NADH + H+ => a 14-methylpentadecanoyl-[acp] + NAD+ (EC 1.3.1.9; RXN-21704)
   enzyme: enoyl-acyl carrier protein reductase (enoyl-[acyl carrier protein] reductase I), gene not recorded
32. a (2E)-14-methylpentadec-2-enoyl-[acp] + NADPH + H+ => a 14-methylpentadecanoyl-[acp] + NADP+ (EC 1.3.1.39, 1.3.1.10; RXN-21705)
   enzyme: enoyl-acyl carrier protein reductase III (enoyl-[acyl carrier protein] reductase III), gene not recorded
   follows step 30
33. a 14-methylpentadecanoyl-[acp] + H2O => 14-methylpentadecanoate + a soluble [acyl-carrier protein] + H+ (EC 3.1.2.14; RXN-21706)
   no enzyme is linked to this step in the database
   follows step 31
34. a 12-methyltridecanoyl-[acp] + H2O => 12-methyltridecanoate + a soluble [acyl-carrier protein] + H+ (EC 3.1.2.14; RXN-21714)
   no enzyme is linked to this step in the database
   follows step 26, 27

Genes (10): ilvE, BAT1, bfmBAB, bfmBAA, bfmBB, pdhD, BCKDHB, BCKDHA, DBT, DLD
